Monocytes in dengue infection
Interplay between innate immune cells and inflammatory mediators in dengue infection: an evolving therapeutic paradigm. Akrite Mishra, et al. Expert Rev Mol Med. 2025;27(NA). PMC12558635, F6

Role of monocytes in dengue infection. (a–i) DENV is sensed by intracellular RIG-1 and MDA5, which activate TBK-1. This interaction leads to the phosphorylation of IRF3. Activated IRF3 translocates to the nucleus and stimulates type I IFN synthesis. This response leads to the activation of IFNAR and subsequently STAT1, which induces the transcription of Siglec-1 and TRIM27 mRNA. Post-translational modification leads to siglec-1 being expressed on the surface of the cell and matured Trim27 degrades TBK-1, leading to impaired IRF3 signalling, hypothesizing a modulation of the immune response. (j–o) Another pathway by which monocytes aid in viral clearance is by activating the purinergic signalling. ROS generated in the cell induces ATP to be released from the cell; this extracellular ATP binds with P2X7R, which further activates NLRP3 inflammasome. This activation leads to the secretion of IL-1β and IL-18 into the circulation. (p–s) Soluble form of NS1 present in the circulation interacts with TLR2 and TLR4 and results in the activation of IRF3. Phosphorylated IRF3 translocates to the nucleus and triggers the synthesis of immune response genes such as TNF-α, IL-8, IL-1β, IL-12 and IL-17. (t) Blocking CR3 signalling reduced 30% of viral infection, a probable future therapeutic target

Automatic matches of the figure's words to Homo sapiens gene names (unchecked): TBK1, IRF3, STAT1, DAP, NLRP3, SIGLEC1, TRIM27, TLR2, TLR4
